GRB10: pathway-derived functional interactions
Reactome functional interaction network. Organism: Homo sapiens.

GRB10 acts on [activation] AKT1.
GRB10 inhibits (-) [inhibition] DOK1, IRS1, IRS2.
GRB10 inhibits (-) and is acted on by [activation, inhibition, same complex, shared input] SHC1.
GRB10 inhibits (-) and is acted on by [activation, inhibition] GRB2, SOS1.
GRB10 is acted on by [activation, same complex, same reaction, shared input] INS, INSR.
GRB10 is acted on by [activation, same complex, shared input] KIT, KITLG.
GRB10 is functionally linked, without direction, to [same complex, shared input] ARTN, FLT3, FLT3LG, GDNF, GFRA1, GFRA2, GFRA3, GFRA4, IGF1, IGF1R, NRTN, PDGFB, PDGFRB, PIK3CA, PIK3R1, PSPN, RET.
GRB10 is functionally linked, without direction, to [same complex] NEDD4.
GRB10 is functionally linked, without direction, to [same reaction] PDPK1.
GRB10 is functionally linked, without direction, to [shared input] GRB7.